MNXR161463: Phospholipid: diacylglycerol acyltransferase (16:1(9Z)/14:0/16:0)

Reaction: 1,2-Diacyl-sn-glycerol(16:1(9Z)/14:0) + Phosphatidylethanolamine(18:1(9Z)/16:0) = Triacylglycerol (16:1(9Z)/14:0/16:0) + 1-Oleoylglycerophosphoethanolamine (Delta 9)
Not balanced or not checked.
Compounds:
- 1,2-Diacyl-sn-glycerol(16:1(9Z)/14:0) (MNXM1091519; biggM:12dgr1619Z140)
- Phosphatidylethanolamine(18:1(9Z)/16:0) (MNXM1093876; biggM:pe1819Z160)
- Triacylglycerol (16:1(9Z)/14:0/16:0) (MNXM1094186; biggM:tag1619Z140160)
- 1-Oleoylglycerophosphoethanolamine (Delta 9) (MNXM9584; biggM:peole_hs), C23H46NO7P, charge 0, SMILES CCCCCCCC/C=C/CCCCCCCC(=O)OCC(O)COP(=O)(O)OCCN

The same reaction in each source database:
- BiGG PLDAGAT_HDE_MYRS_PALM_PE_13_c (Phospholipid: diacylglycerol acyltransferase (16:1(9Z)/14:0/16:0)): 1-Acyl-sn-glycero-3-phosphoethanolamine (n-C18:1) + Triacylglycerol (16:1(9Z)/14:0/16:0) = 1,2-Diacyl-sn-glycerol(16:1(9Z)/14:0) + Phosphatidylethanolamine(18:1(9Z)/16:0)
